SRPK2 (SRSF protein kinase 2)
Signalling relations curated in SPIKE. Organism: Homo sapiens.

- Upstream: ATM regulates (effect not stated) SRPK2 by phosphorylation. Shelly
- Interacts with: SRSF1 (IP) [PMID 16189514]; U2AF2 (IP) [PMID 16189514, 16713569]; RNPS1 (Y2H) [PMID 17145710, 17353931]